Curated chemical-gene interactions, Comparative Toxicogenomics Database
Organism: Homo sapiens

The compound results in decreased phosphorylation of protein:
- JAK2, MAPK1, MAPK14, MAPK3, STAT3 (PMID 35838116)

The compound results in increased expression of protein:
- BAX, CASP3, CASP9, CYCS (PMID 35838116)

The compound results in decreased activity of protein:
- CAT, SOD1 (PMID 35838116)

The compound results in decreased expression of protein:
- BCL2 (PMID 35838116)

Effects on cell and tissue processes:
- the compound results in increased apoptotic process, in Brain, Cell Line, Tumor (PMID 35838116)
- the compound results in increased negative regulation of mitochondrial membrane potential, in Brain, Cell Line, Tumor (PMID 35838116)
- the compound results in increased reactive oxygen species biosynthetic process, in Brain, Cell Line, Tumor (PMID 35838116)

Compound: triphlorethol-A (MeSH C504400)
